superpathway of lipoxygenase (MetaCyc pathway)

21 reactions in ModelSEED biochemistry, ordered through shared intermediates.

1. O2 + Linoleate => 13(S)-HPODE
  Linoleate:oxygen 13-oxidoreductase, rxn02590; EC 1.13.11.12, 1.13.11.33
2. 13(S)-HPODE => 12-Oxo-9(Z)-dodecenoic acid + hexanal
  HYDROHEX-RXN.c, rxn19911
3. 12-Oxo-9(Z)-dodecenoic acid <=> Traumatin
  R07872, rxn07662; EC 5.3.3.-; dG'0 -0.0 +/- 0.0 kcal/mol (eQuilibrator)
4. O2 + Linoleate => 9(S)-HPOD
  linoleate:oxygen 9-oxidoreductase, rxn04863; EC 1.13.11.58
5. 9(S)-HPOD => H2O + Colneleate
  (8E)-9-[(1E,3E)-nona-1,3-dien-1-yloxy]non-8-enoate synthase, rxn16545; EC 4.2.1.121
6. O2 + Linolenate => 9(S)-HPOT
  R07864, rxn07654; EC 1.13.11.-, 1.13.11.12, 1.13.11.58
7. 9(S)-HPOT => H2O + 9,10-EOT
  R07865, rxn07655; EC 4.2.1.92
8. O2 + Linolenate => 13(S)-HPOT
  R07869, rxn07659; EC 1.13.11.12
9. 13(S)-HPOT => 3-Hexenal + 12-Oxo-9(Z)-dodecenoic acid
  R07870, rxn07660; EC 4.2.1.M17, 4.2.1.M19
10. 3-Hexenal <=> Leaf aldehyde
  RXN-1346.c, rxn23668; dG'0 -0.3 +/- 0.4 kcal/mol (eQuilibrator)
11. NADPH + H+ + Leaf aldehyde <=> NADP + trans-2-hexenol
  RXN-12299.c, rxn19094; EC 1.1.1.-; dG'0 -6.9 +/- 0.3 kcal/mol (eQuilibrator)
12. Acetyl-CoA + 3-Hexenol <=> CoA + (Z)-3-Hexen-1-ol acetate
  acetyl-CoA:(3Z)-hex-3-en-1-ol acetyltransferase, rxn16473; EC 2.3.1.195; dG'0 0.4 +/- 0.6 kcal/mol (eQuilibrator)
13. NAD + 3-Hexenol <=> NADH + H+ + 3-Hexenal
  RXN-1347.c, rxn19090; dG'0 4.3 +/- 0.0 kcal/mol (openTECR)
14. 10-oxo-9-hydroxy-12Z-octadecenoic acid => H2O + 9,10-EOD
  RXN-8501.c, rxn24962
15. 9(S)-HPOT => H2O + Colnelenic acid
  (8E)-9-[(1E,3Z,6Z)-nona-1,3,6-trien-1-yloxy]non-8-enoate synthase, rxn07657; EC 4.2.1.121
16. 9(S)-HPOT => 9-Oxononanoic acid + 3,6-Nonadienal
  R07868, rxn07658
17. 9(S)-HPOD => H2O + 9,10-EOD
  RXN-8499.c, rxn24961
18. 9(S)-HPOD => 9-Oxononanoic acid + (3Z)-nonenal
  RXN-8502.c, rxn24963
19. 13(S)-HPODE => H2O + (9Z,11E,1'E)-12-(1'-hexenyloxy)-9,11-dodecadienoic acid
  RXN-8504.c, rxn24964; EC 4.2.1.M18
20. 9(S)-HPOD => 9-Oxononanoic acid + (E)-2-nonen-1-al
  unnamed reaction, rxn43250
21. 9(S)-HPOT => Nona-2,6-dienal + 9-Oxononanoic acid
  unnamed reaction, rxn48187

Classes: Fatty Acid Derivative Biosynthesis; Secondary Metabolite Biosynthesis

Contains: 9-lipoxygenase and 9-allene oxide synthase pathway; 9-lipoxygenase and 9-hydroperoxide lyase pathway; divinyl ether biosynthesis I; divinyl ether biosynthesis II; traumatin and (Z)-3-hexen-1-yl acetate biosynthesis